One subsystem of OptFlux repository model iCyh755, a genome-scale metabolic model of an organism that the file does not name: 4 reactions and 6 genes.
The model file names no subsystems; reactions are grouped by the subsystem or pathway that their identifiers have in BiGG, VMH, KEGG or MetaCyc, so a group may be only a fragment of its pathway.

- 2 H+ + 2 Reduced ferredoxin + Nitrate -> H2O + 2 Oxidized ferredoxin + Nitrite in the cytosol. Nitrite:ferredoxin oxidoreductase (EC 1.7.7.2), encoded by Cyan8802_3646.
- 8 H+ + 6 Reduced ferredoxin + Nitrite -> 2 H2O + NH3 + 6 Oxidized ferredoxin in the cytosol. Ammonia:ferredoxin oxidoreductase (EC 1.7.7.1), encoded by Cyan8802_3641.
- 16 H2O + 16 ATP + 8 Reduced ferredoxin + N2 -> 2 NH3 + 6 H+ + 16 ADP + 16 Phosphate + 8 Oxidized ferredoxin + H2 in the cytosol. reduced ferredoxin:dinitrogen oxidoreductase (ATP-hydrolysing) (EC 1.18.6.1), encoded by Cyan8802_1815 and Cyan8802_1813 and Cyan8802_1814.
- H+ + ATP + Carbamate <-> ADP + Carbamoylphosphate in the cytosol. ATP:carbamate phosphotransferase (EC 2.7.2.2), encoded by Cyan8802_2409.

Genes: Cyan8802_3641, Cyan8802_3646, Cyan8802_1815, Cyan8802_1813, Cyan8802_1814, Cyan8802_2409

Subsystem: Nitrogen metabolism